a triacyl-sn-glycerol (cpd40179) in ModelSEED biochemistry

formula C6H5O6R3, charge 0; SMILES *C(=O)OCC(COC(*)=O)OC(*)=O

Synonyms: (R)-triglyceride

ChEBI 64615

Formed in:
- a 1,2-diacyl-sn-glycerol + an acyl-CoA <=> CoA + a triacyl-sn-glycerol (rxn48650)
- a glycerophospholipid + a 1,2-diacyl-sn-glycerol <=> a monoacylglycerophospholipid + a triacyl-sn-glycerol (rxn48879)
- a 1,2-diacyl-sn-glycerol + a 1,2-diacyl-sn-glycero-3-phosphocholine <=> a 1-acyl-sn-glycero-3-phosphocholine + a triacyl-sn-glycerol (rxn50101)
- a 1,2-diacyl-sn-glycerol + a 1,2-diacyl-sn-glycero-3-phosphoethanolamine <=> a 1-acyl-sn-glycero-3-phosphoethanolamine + a triacyl-sn-glycerol (rxn50102)
- a triacyl-sn-glycerol [inside] <=> a triacyl-sn-glycerol [outside] (rxn50925)
- an acyl-CoA + a 2,3-diacyl-sn-glycerol <=> CoA + a triacyl-sn-glycerol (rxn51073)
- an acyl-CoA + 1,3-diacyl-sn-glycerol <=> CoA + a triacyl-sn-glycerol (rxn51074)
- 1-Acyl-sn-glycerols + a 1,2-diacyl-sn-glycerol <=> Glycerol + a triacyl-sn-glycerol (rxn51077)
- 1-Acyl-sn-glycerols + 1,3-diacyl-sn-glycerol <=> Glycerol + a triacyl-sn-glycerol (rxn51078)
Consumed in:
- H2O + a triacyl-sn-glycerol <=> Carboxylic acid + a 1,2-diacyl-sn-glycerol (rxn50162)
- H2O + a triacyl-sn-glycerol <=> Carboxylic acid + a 2,3-diacyl-sn-glycerol (rxn50821)
- H2O + a triacyl-sn-glycerol <=> Carboxylic acid + 1,3-diacyl-sn-glycerol (rxn51782)
- Retinol + a triacyl-sn-glycerol <=> Retinyl ester + Diacylglycerides (rxn51959)
- H2O + a triacyl-sn-glycerol <=> Carboxylic acid + a 1,2-diacylglycerol (rxn51981)